Candidate Homo sapiens genes, from OCR of the figure and alias matching: PDHB, SDHB, PDHX, DLD, PDHA1, PDHA2, DLAT, IMMT, ANLN

Caption: Schematic representation of the major metabolic pathways that are up- or down-regulated by heat stress at 48°C. The three letter designations for the enzymes involved in the heat stress response can be found in the KEGG web site for S. aureus N135 http://www.genome.jp/kegg/. When there are several genes within the same operon that are increased, then the three letter designation is followed by capital letters, which represents the different enzymes (genes). When the gene/enzyme is not definitively known, then the gene number in the N315 ordered sequence tag numbering is given, e.g., SA1336 for glucose-6-phosphate 1-dehydrogenase. Arrows before the enzymes indicate significant increases (upward arrow) or decreases (downward arrow) in the transcripts or the key metabolic product that is produced by the pathway. All of the steps in the metabolic pathways are not shown, rather just key branch-points, so as to simplify the figure. Several important changes are shown at the bottom of the slide that do not fit into the central metabolism of the cell.
Paper: Transcriptomic and metabolic responses of Staphylococcus aureus exposed to supra-physiological temperatures. Bénédicte Fleury, et al. BMC Microbiol. 2009;9:76-76. PMC2687450, F2
Pathway figure: Schematic representation of the major metabolic pathways that are up- or down-regulated by heat stress at 48°C
